Increase, Oxidative Stress / Activation, PMK-1 P38 MAPK leads to Increase, Mitochondrial dysfunction
Key event relationship 3166, AOP-Wiki
Upstream event: Increase, Oxidative Stress / Activation, PMK-1 P38 MAPK
Downstream event: Increase, Mitochondrial dysfunction

Part of:
- NADPH oxidase and P38 MAPK activation leading to reproductive failure in Caenorhabditis elegans (AOP 207)